An enzyme

Reaction:
* diphthine methyl ester-[translation elongation factor 2] + H2O = diphthine-[translation elongation factor 2] + methanol

Reactions in KEGG:
* Peptide diphthine methyl ester + H2O <=> Peptide diphthine + Methanol (R11166)

Substrates:
* diphthine methyl ester-[translation elongation factor 2]; H2O

Products:
* diphthine-[translation elongation factor 2]; methanol

The enzyme described above: methylated diphthine methylhydrolase
EC 3.1.1.97
Class: Hydrolases > Acting on ester bonds > Carboxylic-ester hydrolases
Systematic name: diphthine methyl ester acylhydrolase
Also called: Dph7; diphthine methylesterase (incorrect)

Comment:
* The protein is only present in eukaryotes.

Orthologs:
* diphthine methyl ester acylhydrolase (DPH7, RRT2, K17868): human DPH7; budding yeast RRT2; Arabidopsis AT5G63010

History:
* EC 3.1.1.97 created 2014, modified 2015

References:
* Lin Z et al. Dph7 catalyzes a previously unknown demethylation step in diphthamide biosynthesis. J Am Chem Soc 136:6179-82 (2014) PMID:24739148
